A drug

[Properties]
* Formula: C26H28ClNO
* Exact mass: 405.1859
* Mol weight: 405.96

[Efficacy]
* Ovulation inducing agent

[Class]
* Hormonal agent
* DG01619  Estrogen receptor antagonist/modulator

This drug is Zuclomiphene (USAN).
KEGG drug D09037
Also called: cis-Clomiphene

[Classification]
* Drug groups > Hormonal agent > DG01619  Estrogen receptor antagonist/modulator

[Comment]
* Cis isomer of Clomiphene

[Cross-references]
* CAS: 15690-55-8
* PubChem: 96025720
* LigandBox: D09037
* NIKKAJI: J9.660A
